Pathway figure: Transcription factor SP3 is an essential factor for expression of TNFA and Smac mimetic (SM) killing of cancer cells
Paper: PMC6548490
